Pathway: pyridoxine 5'-phosphate biosynthesis
Organism: Burkholderia vietnamiensis (strain G4 / LMG 22486) (Burkholderia cepacia (strain R1808))

Class: Cofactor biosynthesis

Sub-pathway: pyridoxine 5'-phosphate from D-erythrose 4-phosphate
Step 3 of 5: Phosphoserine aminotransferase, gene serC (Bcep1808_0963), UniProt A4JCH1, EC 2.6.1.52
  O-phospho-L-serine + 2-oxoglutarate = 3-phosphooxypyruvate + L-glutamate [RHEA:14329]
  4-(phosphooxy)-L-threonine + 2-oxoglutarate = (R)-3-hydroxy-2-oxo-4-phosphooxybutanoate + L-glutamate [RHEA:16573]
  Cofactors: pyridoxal 5'-phosphate
  Location: Cytoplasm
  Evidence for the pathway: by sequence model
Step 4 of 5: 4-hydroxythreonine-4-phosphate dehydrogenase, gene pdxA (Bcep1808_2810), UniProt A4JHP8, EC 1.1.1.262
  4-(phosphooxy)-L-threonine + NAD(+) = 3-amino-2-oxopropyl phosphate + CO2 + NADH [RHEA:32275]
  Cofactors: Zn(2+), Mg(2+), Co(2+)
  Location: Cytoplasm
  Function: Catalyzes the NAD(P)-dependent oxidation of 4-(phosphooxy)-L-threonine (HTP) into 2-amino-3-oxo-4-(phosphooxy)butyric acid which spontaneously decarboxylates to form 3-amino-2-oxopropyl phosphate (AHAP).
  Evidence for the pathway: by sequence model
